Causal activity model. Organism: Drosophila melanogaster.

1. mRNA 3'-UTR binding, enabled by Sxl [PMID 14532129]
   input: msl-2 [PMID 14532129]
   occurs in: cytoplasm [PMID 7516476]
   part of: negative regulation of translation (part of female sex determination) [PMID 14532129]
   directly positively regulates (+) step 2 (Unr mRNA 3'-UTR binding) [PMID 14532129]
2. mRNA 3'-UTR binding, enabled by Unr [PMID 19941818]
   input: msl-2 [PMID 19941818]
   occurs in: cytosol [FB:FBrf0190533, PMID 16452509]
   part of: negative regulation of translational initiation [PMID 19941818]
   directly negatively regulates (-) step 3 (eukaryotic translation initiation factor 4F complex translation initiation factor activity) [PMID 19941818]
3. translation initiation factor activity, enabled by eukaryotic translation initiation factor 4F complex [PMID 19941818]
   input: msl-2 [PMID 19941818]
   part of: translational initiation [PMID 19941818]

Gene products: Sxl, Unr, msl-2

Model: Sxl and Unr inhibit translation of msl-2 transcripts in females (D.melanogaster).